MNXR103891: RE3413

Reaction: 4-hydroxynon-2-enal (MNXM1371960) = 3,4-Epoxynonanal (MNXM150783)
Mass and charge balanced.

The same reaction in each source database:
- BiGG RE3413C (RE3413): 3,4-epoxynonanal = 4-hydroxy-2-nonenal
